IFN alpha signaling pathway((JAK1 TYK2 STAT1 STAT2) ( IFN alpha signaling(JAK1 TYK2 STAT1 STAT2 STAT3) )
Source: INOH, through Pathway Commons. Organism: Homo sapiens.
Genes (20): IFNA1, IFNA10, IFNA13, IFNA14, IFNA16, IFNA17, IFNA2, IFNA21, IFNA4, IFNA5, IFNA6, IFNA7, IFNA8, IFNAR1, IFNAR2, IRF9, JAK1, STAT1, STAT2, TYK2
The pairs below are inferred automatically from reactions and complexes. Any citations are for those, not for the pair itself. Where INOH names a whole class, such as kinases, every member is listed, tested or not.

Network:
- JAK1 changes the state of IFNAR1 [PMID 7526154, 8605876, 9287210, 12040185, 15541651, 15561601]; STAT1 [PMID 1281555, 7510216, 7512451, 7514165, 7521688, 7537214 and 183 more]; STAT2 [PMID 9153303, 12039028, 12040185, 14550502, 15166220, 18830264].
- TYK2 changes the state of IFNAR1 [PMID 7526154, 8605876, 9121453, 9287210, 12040185, 12220192 and 4 more]; STAT1 [PMID 7510216, 7512451, 7521688, 8140422, 8197134, 8232552 and 170 more]; STAT2 [PMID 9153303, 12039028, 12040185, 14550502, 15166220, 18830264].
- JAK1 controls phosphorylation of IFNAR1, IFNAR2 [PMID 9287210, 12040185, 15541651, 15561601]; STAT1 [PMID 1281555, 7510216, 7514165, 7537214, 7544001, 7690989 and 154 more]; STAT2 [PMID 9153303, 12039028, 12040185, 14550502].
- TYK2 controls phosphorylation of IFNAR1 [PMID 8605876, 9121453, 9287210, 12040185, 12220192, 15541651 and 3 more]; IFNAR2 [PMID 9287210, 12040185, 15541651, 15561601]; STAT1 [PMID 7510216, 8197134, 9153303, 9454765, 9724754, 10201984 and 147 more]; STAT2 [PMID 9153303, 12039028, 12040185, 14550502].
- Found in complexes with one another: IFNAR1, IFNAR2, JAK1, STAT1, STAT2, TYK2 [PMID 8943351, 10049744, 10433356, 10493588, 10851054, 12039028 and 13 more].
- Found in complexes with one another: IFNA1, IFNAR1, IFNAR2, JAK1, TYK2 [PMID 12040185, 14681455, 15561601, 23046138, 30936491].
- Found in complexes with one another: IFNA10, IFNAR1, IFNAR2, JAK1, TYK2 [PMID 12040185, 14681455, 15561601, 23046138, 30936491].
- Found in complexes with one another: IFNA13, IFNAR1, IFNAR2, JAK1, TYK2 [PMID 12040185, 14681455, 15561601, 23046138, 30936491].
- Found in complexes with one another: IFNA14, IFNAR1, IFNAR2, JAK1, TYK2 [PMID 12040185, 14681455, 15561601, 23046138, 30936491].
- Found in complexes with one another: IFNA16, IFNAR1, IFNAR2, JAK1, TYK2 [PMID 12040185, 14681455, 15561601, 23046138, 30936491].
- Found in complexes with one another: IFNA17, IFNAR1, IFNAR2, JAK1, TYK2 [PMID 12040185, 14681455, 15561601, 23046138, 30936491].
- Found in complexes with one another: IFNA2, IFNAR1, IFNAR2, JAK1, TYK2 [PMID 12040185, 14681455, 15561601, 21854986, 23046138, 30936491].
- Found in complexes with one another: IFNA21, IFNAR1, IFNAR2, JAK1, TYK2 [PMID 12040185, 14681455, 15561601, 23046138, 30936491].
- Found in complexes with one another: IFNA4, IFNAR1, IFNAR2, JAK1, TYK2 [PMID 12040185, 14681455, 15561601, 23046138, 30936491].
- Found in complexes with one another: IFNA5, IFNAR1, IFNAR2, JAK1, TYK2 [PMID 12040185, 14681455, 15561601, 23046138, 30936491].
- Found in complexes with one another: IFNA6, IFNAR1, IFNAR2, JAK1, TYK2 [PMID 12040185, 14681455, 15561601, 23046138, 30936491].
- Found in complexes with one another: IFNA7, IFNAR1, IFNAR2, JAK1, TYK2 [PMID 12040185, 14681455, 15561601, 23046138, 30936491].
- Found in complexes with one another: IFNA8, IFNAR1, IFNAR2, JAK1, TYK2 [PMID 12040185, 14681455, 15561601, 23046138, 30936491].
- Found in complexes with one another: IRF9, STAT1, STAT2 [PMID 8943351, 12040185, 14681455].